ferulate and sinapate biosynthesis (MetaCyc pathway; reactions matched in BKMS-react)

- coniferyl-aldehyde dehydrogenase (EC 1.2.1.68): coniferyl aldehyde + H2O + NADP+ = ferulate + NADPH + H+
   note: see R05700 (NADH); natural substrates
   ids: KEGG R05701; MetaCyc RXN-1241; BRENDA BR29423
- vanillin dehydrogenase (EC 1.2.1.67) [Bacillus subtilis subsp. subtilis str. 168 yfmT]; coniferyl-aldehyde dehydrogenase (EC 1.2.1.68): coniferyl aldehyde + H2O + NAD+ = ferulate + NADH + H+
   note: see R05701 (NADP); natural substrates
   ids: KEGG R05700; MetaCyc RXN-1241_WOP; BRENDA BR29423_WOP
- caffeate O-methyltransferase (EC 2.1.1.68) [Arabidopsis thaliana OMT1]; caffeoyl-CoA O-methyltransferase (EC 2.1.1.104) [Arabidopsis thaliana At1g67980, At4g26220, CCOAOMT1]: S-adenosyl-L-methionine + 5-hydroxyconiferaldehyde = S-adenosyl-L-homocysteine + sinapaldehyde
   note: caffeic acid O-methyltransferase; natural substrates
   ids: KEGG R06576; MetaCyc RXN-1143; SABIO-RK 6151; BRENDA BS319578
-  (EC 1.2.1); coniferyl-aldehyde dehydrogenase (EC 1.2.1.68): Sinapoyl aldehyde + NADP+ + H2O <=> Sinapate + NADPH + H+
   note: see R07441 (NADH); natural substrates
   ids: KEGG R07442; MetaCyc RXN-8014
-  (EC 1.14.14): coniferaldehyde + reduced [NADPH-hemoprotein reductase] + dioxygen = 5-hydroxy-coniferaldehyde + oxidized [NADPH-hemoprotein reductase] + H2O
   note: natural substrates, generic, protein
   ids: MetaCyc RXN-1142
Gene names in square brackets are Swiss-Prot proteins with that EC number.